ZNF266 (zinc finger protein 266)
Homo sapiens, CollecTRI2

Regulator class: DNA-binding transcription factor
Content: signed links from curated resources and from text mining of abstracts (ExTRI2); counts in brackets are statements of an increase or a decrease

Activated targets (1):
- BDNF (brain derived neurotrophic factor): ExTRI2 (2 up, 0 down); PMID 34746842
